Mir687 (MGI:MGI:3629916)
Organism: Mus musculus
Type: Gene Ontology causal activity model

Annotated activities:
- Mir687 acts causally upstream of or within cellular response to leukemia inhibitory factor [expression pattern: PMID 20439489]